# hsa-miR-8076

Organism: Mus musculus
Source: miRTarBase
Content: experimentally tested microRNA to target interactions; genes are those of the organism named

Weak evidence from HITS-CLIP聽, PMID 24038734 (1):
- Cd59a (CD59a antigen)
